# ManR regulon

Organism: Thermotoga petrophila RKU-1
Source: RegPrecise 3
Regulator type: Transcription factor
Regulation mode: repressor
Size: 3 genes in 1 operons
Method: comparative genomics reconstruction; positions are relative to the first gene's start codon

Regulated operons:
- manB-manC-manR. Site: AAATAAGTAAAGTTTACTAATTA at -38 (score 7.5). Genes: manB (Tpet_1542): Endo-1,4-beta-mannosidase; manC (Tpet_1543): Predicted mannobiose phosphorylase; manR (Tpet_1544): Mannose-responsive regulator of mannose and mannoside utilization, ROK family.

Biological process: Mannan and beta-mannosides utilization
Effector: Mannose
Regulator family: ROK
Regulator locus tag: Tpet_1544
Regulog: ManR - Thermotogales
